NOB1 (Homo sapiens): relations recorded in PhosphoSitePlus

NOB1 has its phosphorylation controlled by CDK2 [PMID 18847512, 25159151].